Biosynthesis/ acquisition of serine/ glycine/ alanine

Organism: Bacillus subtilis 168
Source: SubtiWiki functional category

Parent categories: Metabolism > Amino acid/ nitrogen metabolism > Biosynthesis/ acquisition of amino acids

Genes and their functions:
- aimA (BSU_02120): low affinity uptake of serine, glutamate, asparagine, glycine, alanine, and beta-alanine
   product: amino acid importer A
   reaction: uptake of serine [PMID 32743959], glutamate [PMID 33481774], asparagine [PMID 38193659], glycine [PMID 38470260], diaminopropionate [PMID 38470260], alanine [PMID 38470260], and beta-alanine [PMID 38470260] (symport with H+)
   kinetics: KS for glutamate:; - 3.2 mM (at external KCl concentration of 0.1 mM) [PMID 33481774]; - 2.3 mM (at external KCl concentration of 5 mM) [PMID 33481774]
   localization: membrane [PMID 18763711]
- aimB (BSU_02060): uptake of threonine and serine
   product: amino acid permease
   reaction: uptake of threonine and serine [PMID 32743959], (symport with H+); uptake of diaminopropionate [PMID 38470260], (symport with H+)
   localization: cell membrane (according to UniProt)
- bcaP (BSU_09460): uptake of branched-chain amino acids, threonine, serine, and asparagine
   product: amino acid transporter
   reaction: high affinity uptake of isoleucine and valine [PMID 25645558], (symport with H+); uptake of threonine [PMID 32743959], (symport with H+); uptake of serine [PMID 32743959], (symport with H+); uptake of asparagine [PMID 38193659], (symport with H+); uptake of diaminopropionic acid [PMID 38470260], (symport with H+)
   localization: cell membrane [PMID 18763711]
- glyA (BSU_36900): biosynthesis of glycine
   product: serine hydroxymethyltransferase
   EC: 2.1.2.1
   reaction: (6R)-5,10-methylene-5,6,7,8-tetrahydrofolate + glycine + H2O => (6S)-5,6,7,8-tetrahydrofolate + L-serine (according to UniProt); generation of 5-formyl-THF as a side product
   cofactors: PLP (according to UniProt)
   modification: phosphorylated on ser/ thr/ tyr [PMID 16493705], [PMID 17726680]
   localization: cytoplasm (according to Swiss-Prot)
- serA (BSU_23070): biosynthesis of serine
   product: phosphoglycerate dehydrogenase
   EC: 1.1.1.95
   reaction: 3-phospho-D-glycerate + NAD+ => 3-phosphooxypyruvate + H+ + NADH (according to UniProt); (R)-2-hydroxyglutarate + NAD+ => 2-oxoglutarate + H+ + NADH (according to UniProt)
   modification: S-cysteinylation after diamide stress (C410)[PMID 17611193]; active site Cys410 is S-bacillithiolated by NaOCl stress in B. subtilis and other Bacillus species [PMID 21749987] [PMID 22938038]
   localization: membrane [PMID 18763711]
- serB (BSU_28940): biosynthesis of serine
   product: phosphoserine phoshatase
   reaction: phosphoserine - serine + phosphate [PMID 28189581]
- serC (BSU_10020): biosynthesis of serine
   product: 3-phosphoserine aminotransferase
   EC: 2.6.1.52
   reaction: 2-oxoglutarate + O-phospho-L-serine => 3-phosphooxypyruvate + L-glutamate (according to UniProt); 2-oxoglutarate + 4-(phosphooxy)-L-threonine => (R)-3-hydroxy-2-oxo-4-phosphooxybutanoate + L-glutamate (according to UniProt)
   cofactors: PLP
   localization: cytoplasm (according to Swiss-Prot)
- yrbD (BSU_27810): uptake of alanine
   product: sodium/proton-dependent alanine transporter
